EC 1.14.14.19: steroid 17alpha-monooxygenase

Reaction catalysed:
- a C21-steroid + reduced [NADPH--hemoprotein reductase] + O2 = a 17alpha-hydroxy-C21-steroid + oxidized [NADPH--hemoprotein reductase] + H2O + H(+)
Other names: CYP17; CYP17A1; cytochrome p450 XVIIA1; steroid 17alpha-hydroxylase; steroid 17alpha-hydroxylase/17,20 lyase
Comments:
- Requires NADPH and EC 1.6.2.4.
- Catalyzes two independent reactions at the same active site - the 17alpha-hydroxylation of pregnenolone and progesterone, which is part of glucocorticoid hormones biosynthesis, and the conversion of the 17alpha-hydroxylated products via a 17,20-lyase reaction to form androstenedione and dehydroepiandrosterone, leading to sex hormone biosynthesis (EC 1.14.14.32).
- The ratio of the 17alpha-hydroxylase and 17,20-lyase activities is an important factor in determining the directions of steroid hormone biosynthesis toward biosynthesis of glucocorticoid or sex hormones.
- Formerly EC 1.14.1.7, EC 1.14.99.9 and EC 1.99.1.9.
Class: Oxidoreductases (EC 1.-.-.-) > Acting on paired donors, with incorporation or reduction of molecular oxygen. The oxygen incorporated need not be derived from O2 (EC 1.14.-.-) > With reduced flavin or flavoprotein as one donor, and incorporation of one atom of oxygen (EC 1.14.14.-)
Rhea reactions: 17alpha-hydroxyprogesterone + reduced [NADPH--hemoprotein reductase] + O2 = androst-4-ene-3,17-dione + acetate + oxidized [NADPH--hemoprotein reductase] + H2O + 2 H(+) (RHEA:14753); progesterone + reduced [NADPH--hemoprotein reductase] + O2 = 17alpha-hydroxyprogesterone + oxidized [NADPH--hemoprotein reductase] + H2O + H(+) (RHEA:46308); pregnenolone + reduced [NADPH--hemoprotein reductase] + O2 = 17alpha-hydroxypregnenolone + oxidized [NADPH--hemoprotein reductase] + H2O + H(+) (RHEA:50236); 17alpha-hydroxypregnenolone + reduced [NADPH--hemoprotein reductase] + O2 = 3beta-hydroxyandrost-5-en-17-one + acetate + oxidized [NADPH--hemoprotein reductase] + H2O + 2 H(+) (RHEA:50244); a C21-steroid + reduced [NADPH--hemoprotein reductase] + O2 = a 17alpha-hydroxy-C21-steroid + oxidized [NADPH--hemoprotein reductase] + H2O + H(+) (RHEA:65760)
Cofactors recorded on its proteins: heme (24)
Pathways recorded on its proteins:
- Steroid hormone biosynthesis (18)
- Steroid biosynthesis; glucocorticoid biosynthesis (18)
- Lipid metabolism; steroid biosynthesis (6)

Swiss-Prot proteins (24 in 24 organisms):
- Bison bison (American bison) (Bos bison): CYP17A1 (Q9GMC7)
- Bos taurus (Bovine): CYP17A1 (P05185)
- Capra hircus (Goat): CYP17A1 (Q9N0U7)
- Cavia porcellus (Guinea pig): CYP17A1 (Q64410)
- Equus caballus (Horse): CYP17A1 (Q95328)
- Felis catus (Cat) (Felis silvestris catus): CYP17A1 (Q9GMC8)
- Gallus gallus (Chicken): CYP17A1 (P12394)
- Homo sapiens (Human): CYP17A1 (P05093)
- Ictalurus punctatus (Channel catfish) (Silurus punctatus): cyp17a1 (O73853)
- Macaca fascicularis (Crab-eating macaque) (Cynomolgus monkey): CYP17A1 (Q2XVA1)
- Macaca mulatta (Rhesus macaque): CYP17A1 (Q8HYM9)
- Mesocricetus auratus (Golden hamster): CYP17A1 (P70687)
- Mus musculus (Mouse): Cyp17a1 (P27786)
- Oncorhynchus mykiss (Rainbow trout) (Salmo gairdneri): cyp17a1 (P30437)
- Oryzias latipes (Japanese rice fish) (Japanese killifish): cyp17a1 (P70085)
- Ovis aries (Sheep): CYP17A1 (Q29497)
- Pan troglodytes (Chimpanzee): CYP17A1 (Q8HYN1)
- Papio cynocephalus (Yellow baboon): CYP17A1 (Q8HYN0)
- Papio hamadryas ursinus (Chacma baboon): CYP17A1 (Q9GLD2)
- Peromyscus leucopus (White-footed mouse): Cyp17a1 (Q91Z85)
- Rana dybowskii (Dybovsky's frog) (Korean brown frog): CYP17A1 (O57525)
- Rattus norvegicus (Rat): Cyp17a1 (P11715)
- Squalus acanthias (Spiny dogfish): CYP17A1 (Q92113)
- Sus scrofa (Pig): CYP17A1 (P19100)
